MNXR105239: 7-alpha,24(S)-Dihydroxycholesterol exchange

Reaction: (24S)-7alpha-dihydroxycholesterol (MNXM1104855) [side 1] = (24S)-7alpha-dihydroxycholesterol (MNXM1104855) [side 2]
Mass and charge balanced. Transport between compartments.
Compounds:
- (24S)-7alpha-dihydroxycholesterol (MNXM1104855; chebi:37640), C27H46O3, charge 0, SMILES CC(C)[C@@H](O)CC[C@@H](C)[C@H]1CC[C@H]2[C@@H]3[C@H](O)C=C4C[C@@H](O)CC[C@]4(C)[C@H]3CC[C@]12C

The same reaction in each source database:
- BiGG EX_xoltri24_e (7-alpha,24(S)-Dihydroxycholesterol exchange): 7-alpha,24(S)-Dihydroxycholesterol [model boundary] = 7-alpha,24(S)-Dihydroxycholesterol [extracellular]
- BiGG XOLTRI24tc (24 trihydroxy cholesterol transport): 7-alpha,24(S)-Dihydroxycholesterol [cytosol] = 7-alpha,24(S)-Dihydroxycholesterol [endoplasmic reticulum]
- BiGG XOLTRI24te (24 trihydroxy cholesterol transport): 7-alpha,24(S)-Dihydroxycholesterol [extracellular] = 7-alpha,24(S)-Dihydroxycholesterol [cytosol]
- VMH XOLTRI24tc: (24S)-7alpha,24-dihydroxycholesterol [endoplasmic reticulum] => (24S)-7alpha,24-dihydroxycholesterol [cytosol]
- VMH XOLTRI24te: (24S)-7alpha,24-dihydroxycholesterol [cytosol] => (24S)-7alpha,24-dihydroxycholesterol [extracellular]
